Reaction: Tryptophanyl-Glutamyl-Glycine [side 1] = Tryptophanyl-Glutamyl-Glycine [side 2]
Mass and charge balanced. Transport between compartments.
Compounds:
- Tryptophanyl-Glutamyl-Glycine (MNXM744929; biggM:trpglugly), C18H21N4O6, charge -1, SMILES N[C@H](CC1=CNC2=C1C=CC=C2)C(=O)N[C@@H](CCC(=O)[O-])C(=O)NCC(=O)O

The same reaction in each source database:
- BiGG: Tryptophanyl-Glutamyl-Glycine [model boundary] = Tryptophanyl-Glutamyl-Glycine [extracellular]

Names: Exchange of TrpGluGly

Source identifiers: BiGG EX_trpglugly_e
MetaNetX MNXR157168
